L-evernosamine nitrososynthase
KEGG ortholog K27592
Symbol: evdC
EC: 1.14.13.187

[Functional classification]
  KEGG Orthology (KO) > Not Included in Pathway or Brite > Unclassified: metabolism > Enzymes with EC numbers
  Enzymes > 1. Oxidoreductases > 1.14  Acting on paired donors, with incorporation or reduction of molecular oxygen > 1.14.13  With NADH or NADPH as one donor, and incorporation of one atom of oxygen into the other donor > 1.14.13.187  L-evernosamine nitrososynthase

[Cross-references]
  COG: COG1960

[References]
  Hu Y et al. A unifying nitrososynthase involved in nitrosugar biosynthesis. J Am Chem Soc 130:15756-7 (2008) doi:10.1021/ja8051415
